Reaction: dolichyl phosphate + G10597 = dolichyl beta-D-mannosyl phosphate + G10596
Not balanced or not checked.
Compounds:
- dolichyl phosphate (MNXM1107957; chebi:16214), C25H45O4P, charge 0, SMILES CC(C)=CCC/C(C)=C/CC/C(C)=C/CC/C(C)=C\CCC(C)CCOP(=O)(O)O
- G10597 (MNXM9273; keggG:G10597)
- dolichyl beta-D-mannosyl phosphate (MNXM733595; chebi:17624), C31H55O9P, charge 0, SMILES CC(C)=CCC/C(C)=C/CC/C(C)=C/CC/C(C)=C\CCC(C)CCOP(=O)(O)O[C@@H]1O[C@H](CO)[C@@H](O)[C@H](O)[C@@H]1O
- G10596 (MNXM9265; keggG:G10596)

The same reaction in each source database:
- KEGG: Dolichyl phosphate D-mannose + G10596 <=> Dolichyl phosphate + G10597

Names: dolichyl-P-Man:Man7GlcNAc2-PP-dolichol alpha-1,6-mannosyltransferase
EC numbers: 2.4.1.260 (dolichyl-P-Man:Man7GlcNAc2-PP-dolichol alpha-1,6-mannosyltransferase)
Source identifiers: KEGG R06260
MetaNetX MNXR110094
